Reaction: 9beta-pimara-7,15-dien-19-al + a reduced flavin + O2 = 9beta-pimara-7,15-dien-19-oate + an oxidized flavin + H2O
Not balanced or not checked.
Compounds:
- 9beta-pimara-7,15-dien-19-al (MNXM2959; chebi:63658), C20H30O, charge 0, SMILES C=C[C@]1(C)CC[C@@H]2C(=CC[C@@H]3[C@]2(C)CCC[C@]3(C)C=O)C1
- a reduced flavin (MNXM728238; chebi:62787), C12H11N4O2*, charge 0, SMILES [*]N1C2=CC(C)=C(C)C=C2NC2=C1NC(=O)NC2=O
- O2 (MNXM735438; chebi:15379), O2, charge 0, SMILES O=O
- 9beta-pimara-7,15-dien-19-oate (MNXM2960; chebi:63659), C20H29O2, charge -1, SMILES C=C[C@]1(C)CC[C@@H]2C(=CC[C@@H]3[C@]2(C)CCC[C@]3(C)C(=O)[O-])C1
- an oxidized flavin (MNXM729100; chebi:60531), C12H8N4O2*, charge -1, SMILES [*]N1C2=CC(C)=C(C)C=C2N=C2C(=O)[N-]C(=O)N=C21
- H2O (WATER; mnx:WATER), H2O, charge 0, SMILES [H]O[H]

The same reaction in each source database:
- MetaCyc: (-)-9beta-pimara-7,15-dien-19-al + dioxygen + a reduced [NADPH-hemoprotein reductase] => (-)-9beta-pimara-7,15-dien-19-oate + an oxidized [NADPH-hemoprotein reductase] + H2O + H+

Names: (-)-9beta-pimara-7,15-dien-19-al monooxygenase

Source identifiers: MetaCyc RXN-12882
MetaNetX MNXR150665
